EC 1.14.13.199: docosahexaenoic acid omega-hydroxylase (BRENDA)
Class: Oxidoreductases > Acting on paired donors, with incorporation or reduction of molecular oxygen > With NADH or NADPH as one donor, and incorporation of one atom of oxygen into the other donor
transferred to EC 1.14.14.79